MNXR158465: Steroid Delta-Isomerase

Reaction: NADH (MNXM10) + androst-4-ene-3,17-dione (MNXM730402) = androst-5-ene-3,17-dione (MNXM736128) + NAD(+) (MNXM8)
Not balanced or not checked.

The same reaction in each source database:
- BiGG HMR_1970 (Steroid Delta-Isomerase): Nicotinamide adenine dinucleotide - reduced + Androst-4-ene-3,17-dione = H+ + Nicotinamide adenine dinucleotide + Androst-5-Ene-3,17-Dione
- BiGG HMR_1971 (Steroid Delta-Isomerase): Nicotinamide adenine dinucleotide - reduced + Androst-4-ene-3,17-dione = H+ + Nicotinamide adenine dinucleotide + Androst-5-Ene-3,17-Dione
- VMH HMR_1970: h + Nicotinamide adenine dinucleotide + Androst-5-Ene-3,17-Dione => Nicotinamide adenine dinucleotide - reduced + androst-4-ene-3,17-dione
- VMH HMR_1971: h + Nicotinamide adenine dinucleotide + Androst-5-Ene-3,17-Dione => Nicotinamide adenine dinucleotide - reduced + androst-4-ene-3,17-dione
